8 reactions in ModelSEED biochemistry, ordered through shared intermediates.

1. UDPglucose:zeatin O-beta-D-glucosyltransferase (rxn01527): UDP-glucose + Zeatin <=> UDP + H+ + O-beta-D-Glucosylzeatin. EC 2.4.1.203; dG'0 -3.0 +/- 0.6 kcal/mol (eQuilibrator)
2. zeatin O-glucosyltransferase (rxn23980): Zeatin + UDP-GLUCOSE <=> UDP + H+ + O-beta-D-Glucosylzeatin. EC 2.4.1.203; dG'0 -3.6 +/- 0.5 kcal/mol (eQuilibrator)
3. UDP-glucose:cis-zeatin O-beta-D-glucosyltransferase (rxn05022): UDP-glucose + cis-Zeatin <=> UDP + H+ + cis-Zeatin-O-glucoside. EC 2.4.1.215; dG'0 -3.0 +/- 0.6 kcal/mol (eQuilibrator)
4. UDP-glucose:cis-zeatin O-beta-D-glucosyltransferase (rxn24002): cis-Zeatin + UDP-GLUCOSE <=> UDP + H+ + cis-Zeatin-O-glucoside. EC 2.4.1.215; dG'0 -3.6 +/- 0.5 kcal/mol (eQuilibrator)
5. R08076 (rxn07865): UDP-glucose + Dihydrozeatin <=> UDP + H+ + Dihydrozeatin-O-glucoside. EC 2.4.1.-; dG'0 -3.0 +/- 0.6 kcal/mol (eQuilibrator)
6. RXN-4726.c (rxn23985): Dihydrozeatin + UDP-GLUCOSE <=> UDP + H+ + Dihydrozeatin-O-glucoside. EC 2.4.1.-; dG'0 -3.6 +/- 0.5 kcal/mol (eQuilibrator)
7. RXN-4737.c (rxn24005): dihydrozeatin-9-N-glucoside + UDP-GLUCOSE <=> UDP + H+ + dihydrozeatin-9-N-glucoside-O-glucoside. EC 2.4.1.-; dG'0 -3.6 +/- 0.5 kcal/mol (eQuilibrator)
8. RXN-4737.c.metaexp.CPD-12575 (rxn24006): UDP-glucose + dihydrozeatin-9-N-glucoside <=> UDP + H+ + dihydrozeatin-9-N-glucoside-O-glucoside. EC 2.4.1.-; dG'0 -3.0 +/- 0.6 kcal/mol (eQuilibrator)

Name of this MetaCyc pathway: cytokinin-O-glucosides biosynthesis
Classes: Cytokinin Biosynthesis; Plant Hormone Biosynthesis; Hormone Biosynthesis; Metabolic Clusters